MNXR168327: reaction in the MetaNetX namespace

Reaction: 1,2,3-tri-(9Z-octadecenoyl)-glycerol [side 1] = 1,2,3-tri-(9Z-octadecenoyl)-glycerol [side 2]
Mass and charge balanced. Transport between compartments.
Compounds:
- 1,2,3-tri-(9Z-octadecenoyl)-glycerol (MNXM1107758; chebi:53753), C57H104O6, charge 0, SMILES CCCCCCCC/C=C\CCCCCCCC(=O)OCC(COC(=O)CCCCCCC/C=C\CCCCCCCC)OC(=O)CCCCCCC/C=C\CCCCCCCC

The same reaction in each source database:
- Rhea 43352: 1,2,3-tri-(9Z-octadecenoyl)-glycerol(in) = 1,2,3-tri-(9Z-octadecenoyl)-glycerol(out)
